EC 4.6.1.18: pancreatic ribonuclease (BRENDA) (part 7 of 9)

Protein in Homo sapiens: studied in [Anfinsen 1961, Dalaly 1980, Weickmann 1981, Sorrentino 1988, Russo 1993, Boix 1996, Landre 2002, Gaur 2002, Bosch 2004, Younus 2001, Peracaula 2003, Pous 2000, Gaur 2005, Dey 2007, Johnson 2006, Probst 2006, Barrabes 2007, Torrent 2009, Geiger 2011, Rehman 2011, Vert 2012, Huang 2014, Nakata 2014]; RNASE1 (P07998) [Sorrentino 2003, Ueki 2008, Koever 2008, Merlino 2009b, Pica 2013, Attery 2018]; RNASE1 (P07998) (RNASE1 (P07998): comparison of pancreatic ribonuclease and ribonuclease A) [Rodriguez 2006]; isozymes RNases 1, 2, 3, 4, and 5 [Gagne 2013]
Reaction and mechanism in Homo sapiens: an [RNA] containing cytidine + H2O = an [RNA]-3'-cytidine-3'-phosphate + a 5'-hydroxy-ribonucleotide-3'-[RNA] (Gly38 and Glu111 are crucial for the catalytic activity) [Gaur 2002]; an [RNA] containing cytidine + H2O = an [RNA]-3'-cytidine-3'-phosphate + a 5'-hydroxy-ribonucleotide-3'-[RNA] (specifically located basic residues, together with the lack of a negative charge and/or the presence of a glycine at position 38, may contribute to make the enzymatic degradation of the polyanionic double-helical substrate more efficient) [Sorrentino 2003]; an [RNA] containing cytidine + H2O = an [RNA]-3'-cytidine-3'-phosphate + a 5'-hydroxy-ribonucleotide-3'-[RNA] (protein of 128 amino acid residues, catalyses the cleavage of RNA specifically on the 3'-side of pyrimidine bases. The catalytic triad comprises His12, Lys41 and His119. The amino acid sequence of the enzyme is longer than that of its bovine counterpart, with four extra amino acid residues at the C-terminal region) [Pous 2000]; an [RNA] containing cytidine + H2O = an [RNA]-3'-cytidine-3'-phosphate + a 5'-hydroxy-ribonucleotide-3'-[RNA] (RNase A catalyzes a well-characterized acid-base mechanism involving two histidines (His12 and His119) and a transition state stabilizing positive charge (Lys41). The transphosphorylation of a single-stranded RNA molecule by the enzyme yields a 2',3'-cyclic phosphomonoester intermediate, which can be expelled from the active site or hydrolyzed in a microscopic reverse reaction involving the same two histidines) [Gagne 2013]
Natural substrates and products in Homo sapiens: RNA + H2O -> 3'-phosphomononucleotides + 3'-phosphooligonucleotides (endonucleolytic cleavage to 3'-phosphomononucleotides and 3'-phosphooligonucleotides ending in Cp or Up with 2',3'-cyclic phosphate intermediates, e.g. tRNA, 18S and 28S rRNA, yeast RNA,4.5S RNA) [Anfinsen 1961, Dalaly 1980, Weickmann 1981, Sorrentino 1988, Russo 1993, Boix 1996]; the enzyme degrades single-stranded and/or double-stranded RNA [Gagne 2013]
Substrates and products in Homo sapiens: cyclic 2',3'-nucleoside monophosphate + H2O => 3'-phosphomononucleotides (second step of hydrolysis is irreversible) [Anfinsen 1961, Dalaly 1980, Weickmann 1981, Sorrentino 1988, Russo 1993]; RNA + H2O <=> cyclic 2',3'-nucleoside monophosphate (first step of hydrolysis is reversible) [Anfinsen 1961, Dalaly 1980, Weickmann 1981, Sorrentino 1988, Russo 1993]; poly (C) + H2O -> 3'-CMP + 3'-phosphooligonucleotides [Dalaly 1980, Weickmann 1981, Sorrentino 1988, Boix 1996, Gaur 2005]; poly U + H2O -> 3'-UMP + 3'-oligonucleotides [Dalaly 1980, Boix 1996]; RNA + H2O -> 3'-phosphomononucleotides + 3'-phosphooligonucleotides (not: single-stranded homopolyribonucleotides other than poly(C) and poly(U)) [Dalaly 1980]; poly U + H2O -> 3'-UMP + 3'-oligonucleotides (liver enzyme, low activity) [Sorrentino 1988]; double-stranded poly(A)-poly(U) + H2O -> 3'-UMP + 3'-oligonucleotides [Russo 1993]; poly(C) + H2O -> 3'-CMP + 3'-phosphooligonucleotides (35 times more active than with poly(U)) [Landre 2002]; poly(U) + H2O -> 3'-UMP + 3'-oligonucleotides [Landre 2002, Sorrentino 2003]; RNA + H2O -> 3'-phosphomononucleotides + 3'-phosphooligonucleotides (wheat germ RNA) [Landre 2002]; double-stranded RNA + H2O -> 3'-phosphomononucleotides + 3'-phosphooligonucleotides (dsRNA) [Gaur 2002]; double-stranded RNA + H2O -> 3'-phosphomononucleotides + 3'-phosphooligonucleotides (yeast dsRNA) [Sorrentino 2003]; poly(A) + H2O -> 3'-AMP + 3'-oligonucleotides (poor substrate because of Thr45 in the substrate binding site of the enzyme that sterically excludes purine bases) [Sorrentino 2003]; poly(A)poly(U) + H2O -> ? [Sorrentino 2003, Dey 2007]; poly(C) + H2O -> 3'-CMP + 3'-phosphooligonucleotides [Sorrentino 2003, Bosch 2004, Dey 2007]; single-stranded RNA + H2O -> ? [Sorrentino 2003]; cytidine-2',3'-cyclic monophosphate + H2O -> 3'-CMP (hydrolysis reaction) [Bosch 2004]; RNA + H2O -> 3'-phosphomononucleotides + 3'-phosphooligonucleotides (yeast RNA) [Younus 2001]; the four extra amino acid residues in the C-terminal region of the enzyme are proposed to be responsible for a decrease in the ability to cleave poly(C) [Pous 2000]; tRNA + H2O -> 3'-phosphomononucleotides + 3'-phosphooligonucleotides (tRNA from yeast) [Gaur 2005]; cyclic 2',3'-cytidine monophosphate + H2O -> 3'-CMP [Rodriguez 2006]; pancreatic ribonuclease does not act randomly and shows a more endonucleolytic pattern when compared with ribonuclease A. Pancreatic ribonuclease prefers the binding and cleavage of longer substrate molecules with the phosphodiester bond that is broken 8-11 nucleotides away from at least one of the ends of substrate [Rodriguez 2006]
Substrates and products in Homo sapiens: poly (C) + H2O -> 3'-CMP + 3'-phospho-oligo(C) [Rodriguez 2006]; enzyme is pyrimidine-specific and also acts on 2'-OH modified residues [Probst 2006]; the enzyme shows high activity on double stranded RNA [Rehman 2011]; poly(A)-poly(U) + H2O -> ? [Rehman 2011]; poly(C) + H2O -> ? [Rehman 2011]; cytidine 2',3'-cyclic monophosphate is used as substrate [Vert 2012]; analysis of the site-specificity of serum RNases on double-stranded RNA substrates cleaving predominantly at 5'-U/A-3' and 5'-C/A-3' dinucleotide sites by real-time monitoring of RNase activity by fluorescence resonance energy transfer via short double strand RNA degradation [Huang 2014]
Metals and ions in Homo sapiens: K+ (increases activity) [Dalaly 1980]; Na+ (increases activity) [Dalaly 1980]; Na+ (NaCl: 0.1-0.25 M optimum concentration) [Weickmann 1981]; sulfate (13 sulfate anions are identified in the electrondensity map of the two dimers in the asymmetric unit of the crystal, confirming that this ion plays a fundamental role in the crystallization process. Four sulfate ions are positioned at the active sites, as typically observed in several other members of the pancreatic-like superfamily, the remaining anions are located on positive patches of the rod surface) [Pica 2013]
Activators (+) in Homo sapiens: KCl [Dalaly 1980]; NaCl [Dalaly 1980, Boix 1996]; Sodium citrate [Dalaly 1980]; NaCl (at 0.1-0.25 M) [Weickmann 1981]
Inhibitors (-) in Homo sapiens: CaCl2 [Dalaly 1980]; CuSO4 [Dalaly 1980]; FeSO4 [Dalaly 1980]; Mg2+ [Dalaly 1980]; ZnSO4 [Dalaly 1980]; iodoacetate [Weickmann 1981, Sorrentino 1988]; NaCl (above 0.25 M) [Weickmann 1981]; NaCl (0.15 M or above) [Sorrentino 1988]; NaCl [Boix 1996]; ribonuclease inhibitor [Boix 1996, Bosch 2004, Merlino 2009b]; HP-RNase antibodies (affinity purified polyclonal antibodies against human pancreatic RNase. 94% inhibition with 50 ng) [Landre 2002]; inhibit-Ace (86% inhibition at 6 U/ml) [Landre 2002]; ribonuclease inhibitor (RI, 97% inhibition at 6 U/ml) [Landre 2002]; H2O2 [Johnson 2006]; ribonuclease inhibitor (tight complex with human ribonuclease inhibitor, Kd value 0.34 fM. Kd value of complex with bovine ribonuclease inhibitor 35 fM) [Johnson 2006]; RNasin (50 kDa protein inhibitor isolated from human placenta) [Probst 2006]; cytidine 2',3'-cyclic monophosphate (substrate inhibition of PE5 mutant enzyme variants at higher substrate concentration) [Vert 2012]
Ki in Homo sapiens: 0.00042 mM for ribonuclease inhibitor (PE3 variant, pH 5.5, 25ºC) [Bosch 2004]; 0.00077 mM for ribonuclease inhibitor (PE3I2 variant, pH 5.5, 25ºC) [Bosch 2004]; 0.0008 mM for ribonuclease inhibitor (PE3I1 variant, pH 5.5, 25ºC) [Bosch 2004]; 0.00134 mM for ribonuclease inhibitor (PI5 variant, pH 5.5, 25ºC) [Bosch 2004]
IC50 in Homo sapiens: 0.028 mM for H2O2 (oxidative stability of complex with human ribonuclease inhibitor) [Johnson 2006]; 0.029 mM for H2O2 (oxidative stability of complex with bovine ribonuclease inhibitor) [Johnson 2006]
KM in Homo sapiens: 1 mM for cyclic 2',3'-CMP [Weickmann 1981]; 0.1 mM for poly(A)poly(U) (wild type enzyme) [Sorrentino 2003]; 0.209 mM for poly(A)poly(U) (G38D mutant) [Sorrentino 2003]; 0.244 mM for poly(A)poly(U) (ADA mutant) [Sorrentino 2003]; 0.314 mM for poly(A)poly(U) (R4A mutant) [Sorrentino 2003]; 0.389 mM for poly(A)poly(U) (K102A mutant) [Sorrentino 2003]; 1.7 mM for poly(C) (pH 7.5, 37°C, wild-type enzyme) [Gaur 2005]; 4 mM for tRNA (pH 7.5, 37°C, wild-type enzyme) [Gaur 2005]; 4 mM for poly(C) (pH 7.5, 37°C, mutant enzyme D121A) [Gaur 2005]; 5 mM for tRNA (pH 7.5, 37°C, mutant enzyme D121A) [Gaur 2005]; 0.032 mM for poly(A)poly(U) (mutant K74A, pH 7.5, 37°C) [Dey 2007]; 0.052 mM for poly(A)poly(U) (mutant K62A, pH 7.5, 37°C) [Dey 2007]; 0.063 mM for poly(A)poly(U) (wild-type, pH 7.5, 37°C) [Dey 2007]; 0.09 mM for poly(A)poly(U) (mutant K6A, pH 7.5, 37°C) [Dey 2007]; 0.1 mM for poly(C) (wild-type, pH 7.5, 37°C) [Dey 2007]; 0.16 mM for poly(A)poly(U) (mutant R32A, pH 7.5, 37°C) [Dey 2007]; 0.21 mM for poly(C) (mutant R32A, pH 7.5, 37°C) [Dey 2007]; 0.3 mM for poly(C) (mutant K74A, pH 7.5, 37°C) [Dey 2007]; 0.37 mM for poly(C) (mutant K62A, pH 7.5, 37°C) [Dey 2007]; 0.4 mM for poly(C) (mutant K6A, pH 7.5, 37°C) [Dey 2007]; 0.34 mM for poly (C) (wild-type, 25°C, pH 5.0) [Rodriguez 2006]; 0.435 mM for cyclic 2',3'-cytidine monophosphate (mutant R4A/K6A/Q9E/D16G/S17N, 25°C, pH 5.0) [Rodriguez 2006]; 0.44 mM for cyclic 2',3'-cytidine monophosphate (wild-type, 25°C, pH 5.0) [Rodriguez 2006]; 0.47 mM for poly (C) (mutant R4A/K6A/Q9E/D16G/S17N, 25°C, pH 5.0) [Rodriguez 2006]; Michelis-Menten curves and catalytic efficiencies of HPR and its mutant variants on different substrates [Rehman 2011]; 0.0115 mM for poly(A)-poly(U) (pH 7.5, 37°C, mutant Q28L) [Rehman 2011]; 0.0135 mM for poly(A)-poly(U) (pH 7.5, 37°C, wild-type enzyme) [Rehman 2011]; 0.0338 mM for poly(A)-poly(U) (pH 7.5, 37°C, mutant Q28A/G38D) [Rehman 2011]; 0.034 mM for poly(A)-poly(U) (pH 7.5, 37°C, mutant G38D) [Rehman 2011]; 0.0409 mM for poly(C) (pH 7.5, 37°C, mutant Q28A/G38D/R39A) [Rehman 2011]; 0.0435 mM for poly(C) (pH 7.5, 37°C, mutant Q28L/R39A) [Rehman 2011]; 0.048 mM for poly(C) (pH 7.5, 37°C, mutant G38D) [Rehman 2011]; 0.0485 mM for poly(A)-poly(U) (pH 7.5, 37°C, mutant R39A) [Rehman 2011]; 0.052 mM for poly(A)-poly(U) (pH 7.5, 37°C, mutant Q28A) [Rehman 2011]; 0.0566 mM for poly(A)-poly(U) (pH 7.5, 37°C, mutant Q28L/R39A) [Rehman 2011]; 0.0567 mM for poly(C) (pH 7.5, 37°C, mutant R39A) [Rehman 2011]
KM in Homo sapiens: 0.0572 mM for poly(A)-poly(U) (pH 7.5, 37°C, mutant Q28A/R39A) [Rehman 2011]; 0.0609 mM for poly(C) (pH 7.5, 37°C, mutant R39A/G38D) [Rehman 2011]; 0.0739 mM for poly(C) (pH 7.5, 37°C, mutant Q28A) [Rehman 2011]; 0.0804 mM for poly(C) (pH 7.5, 37°C, mutant Q28L) [Rehman 2011]; 0.0823 mM for poly(C) (pH 7.5, 37°C, wild-type enzyme) [Rehman 2011]; 0.0853 mM for poly(A)-poly(U) (pH 7.5, 37°C, mutant Q28A/G38D/R39A) [Rehman 2011]; 0.091 mM for poly(C) (pH 7.5, 37°C, mutant Q28A/G38D) [Rehman 2011]; 0.0993 mM for poly(C) (pH 7.5, 37°C, mutant Q28A/R39A) [Rehman 2011]; 0.1059 mM for poly(A)-poly(U) (pH 7.5, 37°C, mutant R39A/G38D) [Rehman 2011]
kcat in Homo sapiens: 0.0002 s-1 for poly(A)poly(U) (mutant K74A, pH 7.5, 37°C) [Dey 2007]; 0.0012 s-1 for poly(A)poly(U) (mutant K6A, pH 7.5, 37°C) [Dey 2007]; 0.0019 s-1 for poly(A)poly(U) (wild-type, pH 7.5, 37°C) [Dey 2007]; 0.0026 s-1 for poly(A)poly(U) (mutant K62A, pH 7.5, 37°C) [Dey 2007]; 0.0065 s-1 for poly(A)poly(U) (mutant R32A, pH 7.5, 37°C) [Dey 2007]; 0.11 s-1 for poly(C) (mutant K74A, pH 7.5, 37°C) [Dey 2007]; 0.192 s-1 for poly(C) (mutant K6A, pH 7.5, 37°C) [Dey 2007]; 0.242 s-1 for poly(C) (wild-type, pH 7.5, 37°C) [Dey 2007]; 0.57 s-1 for poly(C) (mutant R32A, pH 7.5, 37°C) [Dey 2007]; 0.83 s-1 for poly(C) (mutant K62A, pH 7.5, 37°C) [Dey 2007]; 0.36 s-1 for cyclic 2',3'-cytidine monophosphate (wild-type, 25°C, pH 5.0) [Rodriguez 2006]; 0.45 s-1 for cyclic 2',3'-cytidine monophosphate (mutant R4A/K6A/Q9E/D16G/S17N, 25°C, pH 5.0) [Rodriguez 2006]; 13.3 s-1 for poly (C) (wild-type, 25°C, pH 5.0) [Rodriguez 2006]; 16 s-1 for poly (C) (mutant R4A/K6A/Q9E/D16G/S17N, 25°C, pH 5.0) [Rodriguez 2006]; 1.57 s-1 for poly(A)-poly(U) (pH 7.5, 37°C, mutant R39A/G38D) [Rehman 2011]; 2.23 s-1 for poly(A)-poly(U) (pH 7.5, 37°C, mutant Q28A/G38D/R39A) [Rehman 2011]; 4.85 s-1 for poly(A)-poly(U) (pH 7.5, 37°C, mutant Q28A/G38D) [Rehman 2011]; 5.35 s-1 for poly(A)-poly(U) (pH 7.5, 37°C, mutant R39A) [Rehman 2011]; 5.525 s-1 for poly(A)-poly(U) (pH 7.5, 37°C, mutant Q28A/R39A) [Rehman 2011]; 7.001 s-1 for poly(A)-poly(U) (pH 7.5, 37°C, mutant Q28A) [Rehman 2011]; 8.315 s-1 for poly(A)-poly(U) (pH 7.5, 37°C, mutant G38D) [Rehman 2011]; 8.89 s-1 for poly(A)-poly(U) (pH 7.5, 37°C, wild-type enzyme) [Rehman 2011]; 12.27 s-1 for poly(A)-poly(U) (pH 7.5, 37°C, mutant Q28L) [Rehman 2011]; 14.71 s-1 for poly(A)-poly(U) (pH 7.5, 37°C, mutant Q28L/R39A) [Rehman 2011]; 1033 s-1 for poly(C) (pH 7.5, 37°C, mutant Q28A/G38D) [Rehman 2011]; 1100 s-1 for poly(C) (pH 7.5, 37°C, mutant Q28A/G38D/R39A) [Rehman 2011]; 1233 s-1 for poly(C) (pH 7.5, 37°C, mutant Q28L/R39A) [Rehman 2011]; 1500 s-1 for poly(C) (pH 7.5, 37°C, mutant Q28A/R39A) [Rehman 2011]; 1650 s-1 for poly(C) (pH 7.5, 37°C, mutant R39A/G38D) [Rehman 2011]; 1667 s-1 for poly(C) (pH 7.5, 37°C, mutant G38D) [Rehman 2011]; 1833 s-1 for poly(C) (pH 7.5, 37°C, mutant Q28L) [Rehman 2011]; 2167 s-1 for poly(C) (pH 7.5, 37°C, mutant Q28A) [Rehman 2011]; 2317 s-1 for poly(C) (pH 7.5, 37°C, wild-type enzyme) [Rehman 2011]; 2833 s-1 for poly(C) (pH 7.5, 37°C, mutant R39A) [Rehman 2011]
kcat/KM in Homo sapiens: 21.7 mM-1 s-1 for poly(A)-poly(U) (pH 7.5, 37°C, mutant Q28A/G38D/R39A) [Rehman 2011]; 28.3 mM-1 s-1 for poly(A)-poly(U) (pH 7.5, 37°C, mutant R39A/G38D) [Rehman 2011]; 96.7 mM-1 s-1 for poly(A)-poly(U) (pH 7.5, 37°C, mutant Q28A/R39A) [Rehman 2011]; 110 mM-1 s-1 for poly(A)-poly(U) (pH 7.5, 37°C, mutant R39A) [Rehman 2011]; 135 mM-1 s-1 for poly(A)-poly(U) (pH 7.5, 37°C, mutant Q28A) [Rehman 2011]; 143.3 mM-1 s-1 for poly(A)-poly(U) (pH 7.5, 37°C, mutant Q28A/G38D) [Rehman 2011]; 245 mM-1 s-1 for poly(A)-poly(U) (pH 7.5, 37°C, mutant G38D) [Rehman 2011]; 260 mM-1 s-1 for poly(A)-poly(U) (pH 7.5, 37°C, mutant Q28L/R39A) [Rehman 2011]; 658.3 mM-1 s-1 for poly(A)-poly(U) (pH 7.5, 37°C, wild-type enzyme) [Rehman 2011]; 1067 mM-1 s-1 for poly(A)-poly(U) (pH 7.5, 37°C, mutant Q28L) [Rehman 2011]; 15170 mM-1 s-1 for poly(C) (pH 7.5, 37°C, mutant Q28A/R39A) [Rehman 2011]; 18170 mM-1 s-1 for poly(C) (pH 7.5, 37°C, mutant R39A) [Rehman 2011]; 20170 mM-1 s-1 for poly(C) (pH 7.5, 37°C, mutant Q28A/G38D) [Rehman 2011]; 20670 mM-1 s-1 for poly(C) (pH 7.5, 37°C, mutant Q28L) [Rehman 2011]; 24830 mM-1 s-1 for poly(C) (pH 7.5, 37°C, mutant Q28A) [Rehman 2011]; 26830 mM-1 s-1 for poly(C) (pH 7.5, 37°C, mutant Q28A/G38D/R39A) [Rehman 2011]; 27170 mM-1 s-1 for poly(C) (pH 7.5, 37°C, mutant R39A/G38D) [Rehman 2011]; 28170 mM-1 s-1 for poly(C) (pH 7.5, 37°C, wild-type enzyme) [Rehman 2011]; 28330 mM-1 s-1 for poly(C) (pH 7.5, 37°C, mutant Q28L/R39A) [Rehman 2011]; 40670 mM-1 s-1 for poly(C) (pH 7.5, 37°C, mutant G38D) [Rehman 2011]
Specific activity in Homo sapiens: 10300 µmol/min/mg (RNA) [Weickmann 1981]; 35000 µmol/min/mg (poly(C)) [Weickmann 1981]; 0.017 µmol/min/mg (pH 5.0, 37°C) [Younus 2001]
Function in Homo sapiens: analysis of synthesis and maturation, folding, quality control, and secretion, of pancreatic RNase in the endoplasmic reticulum of live cells, overview. Human RNase folds rapidly and is secreted mainly in glycosylated forms [Geiger 2011]; arginine 39 is crucial for the dsRNA melting activity, and Gly38 is required, both these residues are not directly involved in the RNA cleavage activity [Rehman 2011]; evolution (the enzyme belongs to the vertebrate pancreatic-like RNase A superfamily, sequence comparisons and phylogenetic analysis, overview) [Gagne 2013]; RNA subsites and reaction mechanism catalyzed by RNase A, molecular interactions between the RNA substrate and residues of the catalytic groove. The following residues are known to interact with each subsite: Lys66 (P0), Thr45 and Asp83 (B1), Gln11, His12, Lys41, His119, and Asp121 (P1), Asn71 and Glu111 (B2), and Lys7 and Arg10 (P2). Structure-function relationship, overview [Gagne 2013]; RNA subsites and reaction mechanism catalyzed by RNase A, molecular interactions between the RNA substrate and residues of the catalytic groove. The following residues are known to interact with each subsite: Lys66 (P0), Thr45 and Asp83 (B1), Gln11, His12, Lys41, His119, and Asp121 (P1), Asn71 and Glu111 (B2), and Lys7 and Arg10 (P2). Structure-function relationship, overview. Potential role for catalytic base His119 in ligand discrimination and/or stabilization in addition to its critical role in catalysis, molecular dynamic simulations show that His119 adopts both rotameric positions in solution, most likely experiencing conformational exchange over the course of a catalytic reaction. Functional importance of long-range conformational rearrangements in RNase A [Gagne 2013]; physiological function (the human isozymes have evolved additional biological activities, often linked to innate host defense, neurotoxicity, angiogenesis, and immunosuppressive and/or antibacterial/antiviral activities) [Gagne 2013]; evolution (the enzyme is a member of the pancreatic ribonuclease (RNase) superfamily) [Vert 2012]; physiological function (cytotoxic human pancreatic ribonuclease variant PE5 is able to cleave nuclear RNA, inducing the apoptosis of cancer cells and reducing the amount of P-glycoprotein in different multidrug-resistant cell lines) [Vert 2012]; metabolism (the enzyme lacks cytotoxic activity as it is inactivated by intracellular cytosolic ribonuclease inhibitor) [Attery 2018]
Localisation in Homo sapiens: extracellular [Probst 2006, Huang 2014, Nakata 2014]; extracellular (the enzyme is secreted) [Geiger 2011]; analysis of synthesis and maturation, folding, quality control, and secretion, of pancreatic RNase in the endoplasmic reticulum of live cells, overview. Human RNase folds rapidly and is secreted mainly in glycosylated forms [Geiger 2011]
Source tissue in Homo sapiens: pancreas [Anfinsen 1961, Weickmann 1981, Russo 1993, Boix 1996, Gaur 2002, Sorrentino 2003, Bosch 2004, Younus 2001, Peracaula 2003, Pous 2000, Rodriguez 2006, Geiger 2011, Rehman 2011, Pica 2013, Attery 2018]; liver [Dalaly 1980, Sorrentino 1988]; milk [Dalaly 1980]; umbilical vein endothelium (primary culture, HUVEC) [Landre 2002]; pancreatic adenocarcinoma cell line (Capan-1 and MDAPanc-3) [Peracaula 2003]; skin [Probst 2006]; endothelial cell (endothelial cells are the main source of serum enzyme) [Barrabes 2007]; pancreas (pancreas cancer cell) [Barrabes 2007]; serum (main source of serum enzyme are endothelial cells) [Barrabes 2007]; serum (RNase activities are significantly reduced in serum samples of patients with gastric cancer, liver cancer, pancreatic cancer, esophageal cancer, ovary cancer, cervical cancer, bladder cancer, kidney cancer and lung cancer, while only minor changes are found in serum of breast and colon cancer patients compared to healthy controls. No difference in serum RNase levels between patients with primary and metastatic colon cancer) [Huang 2014]; commercial preparation (MGC cDNA clone) [Nakata 2014]; serum [Nakata 2014]
Post-translational modification in Homo sapiens: glycoprotein (different degrees of glycosylation. The N-glycosylation generates the molecular heterogeneity) [Landre 2002]; glycoprotein (pancreatic enzyme has three glycosylation sites, Asn34, Asn76 and Asn88. The majority of the glycans from the normal pancreas enzyme are fucosylated complex biantennary structures. Triantennary and tetrantennary fucosylated glycans are present in the highly glycosylated enzyme fractions, together with traces of glycans with poly-N-acetyllactosamine chains and others. The main core structures of the Capan-1 enzyme are hybrid glycans with branched 3-antenna and biantennary structures containing mainly Gal-GlcNAc chains, both types of compounds substituted with up to three fucose residues and some additionally sialylated. MDAPanc-3 enzyme has sialic acids and fucose linked alpha1-3 and 1-4 to the antennae and core fucose, and galactose residues linked beta1-4 to GlcNAc) [Peracaula 2003]; glycoprotein (RNase 1 from human healthy pancreas contains only neutral glycans, whereas RNase 1 from pancreas cancer cell lines contains sialylated structures. In serum from patients with pancreatic cancer, there is an increase of 40% in core fucosylation in the main sialylated biantennary glycans of RNase 1) [Barrabes 2007]; glycoprotein (presence of N-glycans, three sequons for N-linked glycosylation) [Geiger 2011]; glycoprotein (N-glycosylation of Asn88 in serum pancreatic ribonuclease 1 is specifically increased in pancreatic cancer patients and blocks binding of specific antibodies, RrhRN0723 mAb and mAb RN15013, to the enzyme. Development of an assay to specifically detect unglycosylated Asn88 in denatured RNase1, overview) [Nakata 2014]
Variants in Homo sapiens: G38D (as active as wild type enzyme towards ssRNA, poly(C) and poly(U) single-stranded homopolymers. With 3fold reduction of the dsRNA degrading activity) [Sorrentino 2003]; K102A (as active as wild type enzyme towards ssRNA, poly(C) and poly(U) single-stranded homopolymers) [Sorrentino 2003]; R4A (as active as wild type enzyme towards ssRNA, poly(C) and poly(U) single-stranded homopolymers) [Sorrentino 2003]; R4A/G38D/K102A (ADA variant, triple mutant. This variant shows 62% and 83% activity on poly(C) and poly(U), respectively, with respect to wild type enzyme) [Sorrentino 2003]; G89R/S90R (PE5 variant) [Bosch 2004]; Q37R/R39D/K66R/N67G/G68D/G89R/S90G/R91D (PI5 variant) [Bosch 2004]; R31E/K66R/N67G/G68D/R91A (PE3I2 variant) [Bosch 2004]; R31E/Q37R/R39D/R91A (PE3I1 variant) [Bosch 2004]; R31E/R91A (PE3 variant) [Bosch 2004]; D121A (Km-value for poly(C) is 2.4fold higher than wild-type value, Km-value for yeast tRNA is 1.25fold higher than wild-type value, turnover-number for poly(C) is 16.5fold lower than wild-type value, turnover-number for yeast tRNA is 1.3fold lower than wild-type value. ASp121 is crucial for the catalytic activity and may be involved in the depolymerization activity of the enzyme) [Gaur 2005]; K62A (full catalytic activity, reduced protein stability and DNA unwinding activity) [Dey 2007]; K6A (reduced catalytic activity on both ssRNA and dsRNA) [Dey 2007]; K74A (altered seconday structure, reduced protein stability and DNA unwinding activity, reduced catalytic activity on both ssRNA and dsRNA) [Dey 2007]; R32A (full catalytic activity) [Dey 2007]; enzyme variant PM8, in which the sequence of the N-terminal domain has been substituted by that of bovine seminal ribonuclease and Pro101 has been substituted by Glu. At 29°C in 20% (v/v) ethanol, a significant portion of PM8 is in dimeric form without formation of higher oligomers. Dissociation constant of this dimer is 5 mM at 29°C. A decrease in temperature shifts the monomer-dimer equilibrium to dimer. Model for dimerization with an open interface formed first and then intersubunit interactions stabilize the hinge loop in a conformation that completely displaces the equilibrium between nonswapped and swapped dimers to swapped ones [Rodriguez 2006]; R4A/K6A/Q9E/D16G/S17N (more exolytic cleavage preference than parental pancreatic ribonuclease) [Rodriguez 2006]; R4A/K6A/Q9E/D16G/S17N/T36Y/Q37R/G38W (29.6% catalytic efficiency of wild type) [Torrent 2009]; Q28L/R31C/R32C/N34K/E111G (extremely cytotoxic) [Merlino 2009b]
Variants in Homo sapiens: G38D (site-directed mutagenesis, the mutant shows reduced activity compared to the wild-type enzyme) [Rehman 2011]; all RNase A oligomers obtained either by cross-linking reactions or by one of the other ways by which the enzyme protein can aggregate, acquire the ability to degrade double-stranded polyribonucleotides [Rehman 2011]; Q28A (site-directed mutagenesis, the mutant shows reduced activity compared to the wild-type enzyme) [Rehman 2011]; Q28A/G38D (site-directed mutagenesis, the mutant shows reduced activity and thermal stability compared to the wild-type enzyme) [Rehman 2011]; Q28A/G38D/R39A (site-directed mutagenesis, the mutant shows highly reduced activity and thermal stability compared to the wild-type enzyme) [Rehman 2011]; Q28A/R39A (site-directed mutagenesis, the mutant shows reduced activity and thermal stability compared to the wild-type enzyme) [Rehman 2011]; Q28L (site-directed mutagenesis, the mutant shows enhanced activity compared to the wild-type enzyme) [Rehman 2011]; Q28L/R39A (site-directed mutagenesis, the mutant shows reduced activity and thermal stability compared to the wild-type enzyme) [Rehman 2011]; R39A (site-directed mutagenesis, the mutant shows reduced activity and thermal stability compared to the wild-type enzyme) [Rehman 2011]; R39A/G38D (site-directed mutagenesis, the mutant shows highly reduced activity and thermal stability compared to the wild-type enzyme) [Rehman 2011]; deletion of five residues in the loop connecting the N-terminal helix to the core of monomeric human pancreatic ribonuclease leads to the formation of an enzymatically active domain-swapped dimer. Three-dimensional domain swapping can be a mechanism for the formation of elaborate large assemblies in which the protein, apart from the swapping, retains its original fold [Pica 2013]; construction of a chimeric hybrid RNase AECP variant, in which the short and rigid six-residue loop 1 from human isozyme RNase 3 replaces the 12-residue flexible loop 1 in RNase A, the mutation perturbs the flexibility of the hinge/loop 1 environment and causes a 10fold decrease in the product release rate constant koff and a 4fold decrease in ligand affinity relative to the parent enzyme [Gagne 2013]; G89R/S90R (site-directed mutagenesis of mutant PE9) [Vert 2012]; engineering a nuclear localization signal into the sequence of the human pancreatic ribonucleases as a strategy to endow this enzyme with cytotoxic activity against tumor cells and to improve the efficiency of the enzyme as an antitumor drug candidate. Generation of mutant PE5 variants carrying an additional NLS or a scrambled NLS sequence [Vert 2012]
Variants in Homo sapiens: R4A/K6A/G89R/S90R (site-directed mutagenesis of mutant PE10) [Vert 2012]; R4A/K6A/Q9E/D16G/S17N/G89R/S90R (site-directed mutagenesis, mutant PE5 is constructed from PM5 replacing Gly89 and Ser90 by Arg. PM5 codes for HP-RNase and incorporates the substitutions Arg4 and Lys6 to Ala, Gln9 to Glu, Asp16 to Gly, and Ser17 to Asn) [Vert 2012]; R4A/K6A/Q9E/D16G/S17N/R31E/R91A (site-directed mutagenesis,mutant PE3 is constructed from PM5 replacing Arg31 and Arg91 by Glu and Ala, respectively. PM5 codes for HP-RNase and incorporates the substitutions Arg4 and Lys6 to Ala, Gln9 to Glu, Asp16 to Gly, and Ser17 to Asn) [Vert 2012]; K7A/N71A/E111A (ribonuclease inhibitor-resistant cytotoxic variant) [Attery 2018]; engineering of human pancreatic ribonuclease to develop two dimeric ribonuclease inhibitor-resistant molecules having anti-tumor activity. By incorporating two cysteines in human pancreatic ribonuclease and HPR-KNE (containing K7A/N71A/E111A mutations), a disulfide-linked dimeric pancreatic ribonuclease is generated, and a dimer of HPR-KNE, termed as HPR-D and HPR-KNE-D respectively. HPR-KNE-D is resistant towards inhibition by ribonuclease inhibitors, and is found to be highly toxic to a variety of cells. On J774A.1cells HPR-KNE-D is more than 375fold more cytotoxic than wild-type enzyme, and 15fold more toxic than HPR-D. Further,on U373 cells HPR-KNE-D is a more than 65fold more cytotoxic than HPR, and 9fold more toxic than HPR-D [Attery 2018]
Subunits in Homo sapiens: monomer (1 * 15000, pancreas, SDS-PAGE) [Weickmann 1981]; enzyme variant PM8, in which the sequence of the N-terminal domain has been substituted by that of bovine seminal ribonuclease and Pro101 has been substituted by Glu. At 29°C in 20% (v/v) ethanol, a significant portion of PM8 is in dimeric form without formation of higher oligomers. Dissociation constant of this dimer is 5 mM at 29°C. A decrease in temperature shifts the monomer-dimer equilibrium to dimer. Model for dimerization with an open interface formed first and then intersubunit interactions stabilize the hinge loop in a conformation that completely displaces the equilibrium between nonswapped and swapped dimers to swapped ones [Rodriguez 2006]; dimer (analyzed by NMR (DOSY), pH 4.3, low salt conditions (0.1 M KH2PO4), 1.2 mM protein concentraion) [Koever 2008]; monomer (analyzed by NMR (DOSY, NOE), neutral pH, 0.3 M NaCl, low micromolar protein concentration (0.18 mM)) [Koever 2008]; dimer (engineered protein) [Merlino 2009b]; monomer [Pica 2013, Attery 2018]; deletion of five residues in the loop connecting the N-terminal helix to the core of monomeric human pancreatic ribonuclease leads to the formation of an enzymatically active domain-swapped dimer. Domain-swapped dimer fibrils can form in solution. Two dimers in the asymmetric unit of the crystal: twofold symmetry of the dimers with a very strong inter-dimer association, a composite active site is generated by residues belonging to subunits A and B of one of the two dimers in the asymmetric unit [Pica 2013]
Molecular weight in Homo sapiens: 14020 Da (milk, sedimentation ultracentrifugation) [Dalaly 1980]; 15000 Da (pancreas, gel filtration, SDS-PAGE) [Weickmann 1981]; 15000 Da (high homology to human angiogenin) [Sorrentino 1988]; 18000-26000 Da (gel filtration) [Landre 2002]; 14000-24000 Da (fractions with one glycosylation site occupied, Asn34, SDS-PAGE) [Peracaula 2003]; 24000-36000 Da (fractions with two or three glycosylation sites occupied, SDS-PAGE) [Peracaula 2003]; 14750 Da (mutant R4A/K6A/Q9E/D16G/S17N/T36Y/Q37R/G38W analyzed by MALDI-TOF mass spectrometry) [Torrent 2009]
pH optimum in Homo sapiens: 7.7 [Dalaly 1980]; 8.2 [Weickmann 1981]; 7.3-7.6 (liver) [Sorrentino 1988]; 7.5 (assay at) [Rehman 2011, Attery 2018]; 4 (assay at) [Vert 2012]
pH range in Homo sapiens: 7-7.8 [Anfinsen 1961]; 3-9 (pH 3.0: about 10% of activity maximum, pH 9.0: about 5% of activity maximum) [Dalaly 1980]
Temperature optimum in Homo sapiens: 60 °C [Dalaly 1980]; 60 °C (soluble and immobilized enzyme) [Younus 2001]; 37 °C (assay at) [Rehman 2011, Attery 2018]

References:
[Anfinsen 1961] Anfinsen, C.B.; White, F.H. The ribonucleases: occurence, structure and properties (1961), The Enzymes, 2nd Ed. (Boyer, P. D. ; Lardy, H. ; Myrbäck, K. , eds. ), 5, 95-122.
[Dalaly 1980] Dalaly, B.K.; Eitenmiller, R.R.; Friend, B.A.; Shahani, K.M. Human milk ribonuclease (1980), Biochim. Biophys. Acta, 615, 381-391.
[Weickmann 1981] Weickmann, J.L.; Elson, M.; Glitz, D.G. Purification and characterization of human pancreatic ribonuclease (1981), Biochemistry, 20, 1272-1278.
[Sorrentino 1988] Sorrentino, S.; Tucker, G.K.; Glitz, D.G. Purification and characterization of a ribonuclease from human liver (1988), J. Biol. Chem., 263, 16125-16131.
[Russo 1993] Russo, N.; de Nigris, M.; Ciardiello, A.; Di Donato, A.; D'Alessio, G. Expression in mammalian cells, purification and characterization of recombinant human pancreatic ribonuclease (1993), FEBS Lett., 333, 233-237.
[Boix 1996] Boix, E.; Wu, Y.; Vasandani, V.M.; Saxena, S.K.; Ardelt, W.; Ladner, J.; Youle, R.J. Role of the N terminus in RNase A homologues: differences in catalytic activity, ribonuclease inhibitor interaction and cytotoxicity (1996), J. Mol. Biol., 257, 992-1007.
[Landre 2002] Landre, J.B.P.; Hewett, P.W.; Olivot, J.M.; Friedl, P.; Ko, Y.; Sachinidis, A.; Moenner, M. Human endothelial cells selectively express large amounts of pancreatic-type ribonuclease (RNase 1) (2002), J. Cell. Biochem., 86, 540-552.
[Gaur 2002] Gaur, D.; Seth, D.; Batra, J.K. Glycine 38 is crucial for the ribonucleolytic activity of human pancreatic ribonuclease on double-stranded RNA (2002), Biochem. Biophys. Res. Commun., 297, 390-395.
[Sorrentino 2003] Sorrentino, S.; Naddeo, M.; Russo, A.; D'Alessio, G. Degradation of double-stranded RNA by human pancreatic ribonuclease: Crucial Role of Noncatalytic Basic Amino Acid Residues (2003), Biochemistry, 42, 10182-10190.
[Bosch 2004] Bosch, M.; Benito, A.; Ribo, M.; Puig, T.; Beaumelle, B.; Vilanova, M. A nuclear localization sequence endows human pancreatic ribonuclease with cytotoxic activity (2004), Biochemistry, 43, 2167-2177.
[Younus 2001] Younus, H.; Owais, M.; Rao, D.N.; Saleemuddin, M. Stabilization of pancreatic ribonuclease A by immobilization on Sepharose-linked antibodies that recognize the labile region of the enzyme (2001), Biochim. Biophys. Acta, 1548, 114-120.
[Peracaula 2003] Peracaula, R.; Royle, L.; Tabares, G.; Mallorqui-Fernandez, G.; Barrabes, S.; Harvey, D.J.; Dwek, R.A.; Rudd, P.M.; de Llorens, R. Glycosylation of human pancreatic ribonuclease: differences between normal and tumor states (2003), Glycobiology, 13, 227-244.
[Pous 2000] Pous, J.; Canals, A.; Terzyan, S.S.; Guasch, A.; Benito, A.; Ribo, M.; Vilanova, M.; Coll, M. Three-dimensional structure of a human pancreatic ribonuclease variant, a step forward in the design of cytotoxic ribonucleases (2000), J. Mol. Biol., 303, 49-60.
[Gaur 2005] Gaur, D.; Batra, J.K. Role of aspartic acid 121 in human pancreatic ribonuclease catalysis (2005), Mol. Cell. Biochem., 275, 95-101.
[Dey 2007] Dey, P.; Islam, A.; Ahmad, F.; Batra, J.K. Role of unique basic residues of human pancreatic ribonuclease in its catalysis and structural stability (2007), Biochem. Biophys. Res. Commun., 360, 809-814.
[Rodriguez 2006] Rodriguez, M.; Benito, A.; Ribo, M.; Vilanova, M. Characterization of the dimerization process of a domain-swapped dimeric variant of human pancreatic ribonuclease (2006), FEBS J., 273, 1166-1176.
[Johnson 2006] Johnson, R.J.; Lin, S.R.; Raines, R.T. A ribonuclease zymogen activated by the NS3 protease of the hepatitis C virus (2006), FEBS J., 273, 5457-5465.
[Probst 2006] Probst, J.; Brechtel, S.; Scheel, B.; Hoerr, I.; Jung, G.; Rammensee, H.; Pascolo, S. Characterization of the ribonuclease activity on the skin surface (2006), Genet. Vaccines Ther., 4, 4.
[Barrabes 2007] Barrabes, S.; Pages-Pons, L.; Radcliffe, C.M.; Tabares, G.; Fort, E.; Royle, L.; Harvey, D.J.; Moenner, M.; Dwek, R.A.; Rudd, P.M.; De Llorens, R.; Peracaula, R. Glycosylation of serum ribonuclease 1 indicates a major endothelial origin and reveals an increase in core fucosylation in pancreatic cancer (2007), Glycobiology, 17, 388-400.
[Ueki 2008] Ueki, M.; Iida, R.; Fujihara, J.; Takeshita, H.; Yuasa, I.; Kominato, Y.; Yasuda, T. Development of genotyping methods for single nucleotide polymorphism in the human pancreatic ribonuclease gene (RNASE1) and their application to population studies (2008), Biochem. Genet., 46, 145-153.
[Koever 2008] Koever, K.E.; Bruix, M.; Santoro, J.; Batta, G.; Laurents, D.V.; Rico, M. The solution structure and dynamics of human pancreatic ribonuclease determined by NMR spectroscopy provide insight into its remarkable biological activities and inhibition (2008), J. Mol. Biol., 379, 953-965.
[Torrent 2009] Torrent, G.; Ribo, M.; Benito, A.; Vilanova, M. Bactericidal activity engineered on human pancreatic ribonuclease and onconase (2009), Mol. Pharm., 6, 531-542.
[Merlino 2009b] Merlino, A.; Avella, G.; Di Gaetano, S.; Arciello, A.; Piccoli, R.; Mazzarella, L.; Sica, F. Structural features for the mechanism of antitumor action of a dimeric human pancreatic ribonuclease variant (2009), Protein Sci., 18, 50-57.
[Geiger 2011] Geiger, R.; Gautschi, M.; Thor, F.; Hayer, A.; Helenius, A. Folding, quality control, and secretion of pancreatic ribonuclease in live cells (2011), J. Biol. Chem., 286, 5813-5822.
[Rehman 2011] Rehman, M.T.; Dey, P.; Hassan, M.I.; Ahmad, F.; Batra, J.K. Functional role of glutamine 28 and arginine 39 in double stranded RNA cleavage by human pancreatic ribonuclease (2011), PLoS ONE, 6, e17159.
[Pica 2013] Pica, A.; Merlino, A.; Buell, A.K.; Knowles, T.P.; Pizzo, E.; DAlessio, G.; Sica, F.; Mazzarella, L. Three-dimensional domain swapping and supramolecular protein assembly: insights from the X-ray structure of a dimeric swapped variant of human pancreatic RNase (2013), Acta Crystallogr. Sect. D, 69, 2116-2123.
[Gagne 2013] Gagne, D.; Doucet, N. Structural and functional importance of local and global conformational fluctuations in the RNase A superfamily (2013), FEBS J., 280, 5596-5607.
[Vert 2012] Vert, A.; Castro, J.; Ruiz-Martinez, S.; Tubert, P.; Escribano, D.; Ribo, M.; Vilanova, M.; Benito, A. Generation of new cytotoxic human ribonuclease variants directed to the nucleus (2012), Mol. Pharm., 9, 2894-2902.
[Huang 2014] Huang, W.; Zhao, M.; Wei, N.; Wang, X.; Cao, H.; Du, Q.; Liang, Z. Site-specific RNase A activity was dramatically reduced in serum from multiple types of cancer patients (2014), PLoS ONE, 9, e96490.
[Nakata 2014] Nakata, D. Increased N-glycosylation of Asn(88) in serum pancreatic ribonuclease 1 is a novel diagnostic marker for pancreatic cancer (2014), Sci. Rep., 4, 6715.
[Attery 2018] Attery, A.; Dey, P.; Tripathi, P.; Batra, J.K. A ribonuclease inhibitor resistant dimer of human pancreatic ribonuclease displays specific antitumor activity (2018), Int. J. Biol. Macromol., 107, 1965-1970 .